Source: MetaCyc pathway diagram

Processes:
1. FAD + H2O + cis-zeatin + H+ => adenine + FADH2 + 3-methyl-4-cis-hydroxy-2-butenal
   catalysed by: CKX1
2. H+ + trans-zeatin + FAD + H2O => FADH2 + adenine + 3-methyl-4-trans-hydroxy-2-butenal
   catalysed by: CKX4; CKX1 (needs or is activated by N-(2-chloro-4-pyridyl)-N'-phenylurea, F-PU, N-(2-methoxy-4-pyridyl)-N'-phenylurea, 6-(N-isopent-2-enyl-N-methylamino)-purine) (inhibited by thidiazuron); CKX2 [endoplasmic reticulum]; CKX3 [vacuole]
3. FAD + H2O + H+ + trans-zeatin riboside => adenosine + 3-methyl-4-trans-hydroxy-2-butenal + FADH2
   catalysed by: CKX1
4. H2O + FAD + H+ + N6-dimethylallyladenine => adenine + FADH2 + 3-methyl-2-butenal
   catalysed by: CKX3 [vacuole]; CKX2 [endoplasmic reticulum]; CKX1 [vacuole]; CKX4; CKX1
5. isopentenyl adenosine + H2O + FAD + H+ => adenosine + 3-methyl-2-butenal + FADH2
   catalysed by: CKX1

The pathway described above is: cytokinins degradation

Identifier: PWY-2841
